Reaction: 26-hydroxycholesterol [side 1] = 26-hydroxycholesterol [side 2]
Mass and charge balanced. Transport between compartments.
Compounds:
- 26-hydroxycholesterol (MNXM1363871; chebi:17703), C27H46O2, charge 0, SMILES CC(CO)CCC[C@@H](C)[C@H]1CC[C@H]2[C@@H]3CC=C4C[C@@H](O)CC[C@]4(C)[C@H]3CC[C@]12C

The same reaction in each source database:
- BiGG: 27-Hydroxycholesterol [model boundary] = 27-Hydroxycholesterol [extracellular]
- BiGG: 27-Hydroxycholesterol [mitochondrion] = 27-Hydroxycholesterol [cytosol]
- BiGG: 27-Hydroxycholesterol [extracellular] = 27-Hydroxycholesterol [cytosol]
- BiGG: 27-Hydroxycholesterol [mitochondrion] = 27-Hydroxycholesterol [endoplasmic reticulum]
- BiGG: 27-Hydroxycholesterol [cytosol] = 27-Hydroxycholesterol [mitochondrion]
- VMH: 27-Hydroxycholesterol [cytosol] => 27-Hydroxycholesterol [mitochondrion]

Names: Exchange of 26-Hydroxycholesterol; HMR 1764; Transport of 26-Hydroxycholesterol, Extracellular Space, within Lipoproteins; 27 hydroxy cholesterol transport; Transport of 26-Hydroxycholesterol, Intracellular

Source identifiers: BiGG EX_xol27oh_e, BiGG HMR_1764, BiGG XOL27OHte, BiGG XOL27OHtm, BiGG XOL27OHtmc, VMH HMR_1764
MetaNetX MNXR189020
